Ras GTPase-activating protein-binding protein 2
KEGG ortholog K24983
Symbol: G3BP2

Functional classification
KEGG Orthology (KO) > Brite Hierarchies > Protein families: genetic information processing > Messenger RNA biogenesis
Messenger RNA biogenesis > Eukaryotic type > mRNA surveillance and transport factors > mRNA cycle factors > Stress granule specific factors

Genes in model organisms
Homo sapiens (human): G3BP2
Mus musculus (house mouse): G3bp2
Drosophila melanogaster (fruit fly): rin
Caenorhabditis elegans (nematode): gtbp-1
Arabidopsis thaliana (thale cress): AT5G48650, AT5G60980
Rattus norvegicus (rat): G3bp2
Danio rerio (zebrafish): g3bp2b, g3bp2a
Schizosaccharomyces pombe (fission yeast): nxt3
Oryza sativa japonica (Japanese rice): 4329411, 4335600

Cross-references
COG: COG0724

References
Prigent M et al. IkappaBalpha and IkappaBalpha /NF-kappa B complexes are retained in the cytoplasm through interaction with a novel partner, RasGAP SH3-binding protein 2. J Biol Chem 275:36441-9 (2000) doi:10.1074/jbc.M004751200
Matsuki H et al. Both G3BP1 and G3BP2 contribute to stress granule formation. Genes Cells 18:135-46 (2013) doi:10.1111/gtc.12023
